Organism: Homo sapiens
Source: PhosphoSitePlus regulatory sites

Modified sites with a known effect (1):
- K427 monomethylation: AAAVHSSkKPSSTPS | process: carcinogenesis, induced; cell growth, induced; transcription, altered | PMID 38045004

Protein: KDM4D (lysine demethylase 4D)
Protein type: DEMETHYLASE; Demethylase; EC 1.14.11.-; Oxidoreductase
UniProt: Q6B0I6
